MAML1: innate immunity interactions
Curated in InnateDB. Organism: Homo sapiens.

NME2 interacts with MAML1 (physical association; MAML1 dna). chromatin immunoprecipitation assay, epithelial cell of lung, lung adenocarcinoma cell line, PMID 25249619